4-(beta-D-ribofuranosyl)-N-succinylaminobenzene 5'-phosphate (cpd32711) in ModelSEED biochemistry

formula C15H16NO11P, charge -4, mass 417.265; SMILES O=C([O-])C[C@H](Nc1ccc([C@@H]2O[C@H](COP(=O)([O-])[O-])[C@@H](O)[C@H]2O)cc1)C(=O)[O-]; InChIKey IIRISSIMTRYIBP-HNTFPEDGSA-J

Synonyms: beta-RFSA-P

MetaCyc CPD-16965

Formed in:
- ATP + L-Aspartate + 4-(beta-D-ribofuranosyl)hydroxybenzene 5'-phosphate <=> ADP + Phosphate + 2 H+ + 4-(beta-D-ribofuranosyl)-N-succinylaminobenzene 5'-phosphate (rxn44206)
Consumed in:
- 4-(beta-D-ribofuranosyl)-N-succinylaminobenzene 5'-phosphate <=> Fumarate + 4-(beta-D-ribofuranosyl)aminobenzene-5'-phosphate (rxn46469, EC 4.3.2.-)